EC 1.1.1.210: 3beta-(or 20alpha)-hydroxysteroid dehydrogenase

Other names: 3-beta-HSD; progesterone reductase
Class: Oxidoreductases (EC 1.-.-.-) > Acting on the CH-OH group of donors (EC 1.1.-.-) > With NAD(+) or NADP(+) as acceptor (EC 1.1.1.-)
Reaction catalysed:
- 5alpha-androstane-3beta,17beta-diol + NADP(+) = 17beta-hydroxy-5alpha-androstan-3-one + NADPH + H(+)
Rhea reactions: 5alpha-androstane-3beta,17beta-diol + NADP(+) = 17beta-hydroxy-5alpha-androstan-3-one + NADPH + H(+) (RHEA:16297)
Comments:
- Also acts on 20alpha-hydroxysteroids.
Pathways recorded on its proteins:
- Steroid metabolism (17)
- Steroid hormone biosynthesis (5)
- Steroid biosynthesis; estrogen biosynthesis (3)
- Steroid biosynthesis; zymosterol biosynthesis; zymosterol from lanosterol (3)

Swiss-Prot proteins (23 in 9 organisms):
- Bos taurus (Bovine): AKR1C3 (P05980), AKR1C4 (P52898)
- Homo sapiens (Human): HSD3B1 (P14060), AKR1C1 (Q04828), AKR1C3 (P42330), AKR1C4 (P17516), HSD17B7 (P56937)
- Macaca fascicularis (Crab-eating macaque) (Cynomolgus monkey): AKR1C1 (Q95JH7), AKR1C4 (Q95JH5)
- Macaca fuscata fuscata (Japanese macaque): AKR1C1 (Q95JH6), AKR1C4 (Q95JH4)
- Macaca mulatta (Rhesus macaque): HSD3B1 (P27365)
- Mesocricetus auratus (Golden hamster): HSD3B1 (Q60555), HSD3B3 (O35296)
- Mus musculus (Mouse): Hsd3b1 (P24815), Hsd3b4 (Q61767), Hsd3b5 (Q61694), Hsd17b7 (O88736)
- Pongo abelii (Sumatran orangutan) (Pongo pygmaeus abelii): AKR1C1 (Q5REQ0), AKR1C3 (Q5R7C9)
- Rattus norvegicus (Rat): Hsd3b1 (P22071), Hsd3b5 (P27364), Hsd17b7 (Q62904)
